MNXR180621: R_Bc22

Reaction: L-histidine (MNXM1107769) = L-Histidine_biomass (MNXM527770)
Not balanced or not checked.
Compounds:
- L-histidine (MNXM1107769; chebi:57595), C6H9N3O2, charge 0, SMILES [NH3+][C@@H](CC1=CNC=N1)C(=O)[O-]
- L-Histidine_biomass (MNXM527770; seedM:cpd29806)

The same reaction in each source database:
- ModelSEED rxn34289 (R_Bc22): L-Histidine = L-Histidine_biomass
